CD8A (CD8 subunit alpha)
Homo sapiens, PhosphoSitePlus regulatory sites

Protein type: Membrane protein, integral
UniProt: P01732

Modified sites with a known effect (2):
- K190 ubiquitylation: PVVKSGDkPSLSARY | function: protein degradation | PMID 26676607
- S231 phosphorylation: SGDKPSLsARYV___ | process: carcinogenesis, inhibited; signaling pathway regulation | PMID 30131370
